1-Phosphatidyl-myo-inositol (cpd11822) in ModelSEED biochemistry

formula C11H16O13PR2, charge -1, mass 389.0

Synonyms: phosphatidyl 1D myo inositol; phosphatidyl-1D-myo-inositol, yeast-specific

BiGG ptd1ino_SC

Formed in:
- L-Inositol + CDP-diacylglycerol <=> CMP + H+ + 1-Phosphatidyl-myo-inositol (rxn06046, EC 2.7.8.11)
- H2O + 1-Phosphatidyl-1D-myo-inositol 3-phosphate <=> Phosphate + 1-Phosphatidyl-myo-inositol (rxn06367, EC 3.1.3.64)
- L-Inositol + 0.01 CDP-diacylglycerol <=> CMP + 0.01 1-Phosphatidyl-myo-inositol (rxn09536)
- 1-Phosphatidyl-myo-inositol [inside] <=> 1-Phosphatidyl-myo-inositol [outside] (rxn09810)
- L-Inositol + CDP-1,2-dihexadecanoylglycerol <=> CMP + H+ + 1-Phosphatidyl-myo-inositol (rxn10737)
- H2O + Phosphatidylinositol 4-phosphate <=> Phosphate + 1-Phosphatidyl-myo-inositol (rxn13011)
- 1,2-Diacyl-sn-glycerol + inositol-phosphoryl-D-ceramide <=> Ceramide + 1-Phosphatidyl-myo-inositol (rxn13015)
Consumed in:
- UDP-N-acetylglucosamine + 1-Phosphatidyl-myo-inositol <=> UDP + H+ + N-Acetyl-D-glucosaminylphosphatidylinositol (rxn06209, EC 2.4.1.198)
- H2O + 1-Phosphatidyl-myo-inositol <=> H+ + Inositol 1-phosphate + 1,2-Diacyl-sn-glycerol (rxn06362, EC 3.1.4.3, 4.6.1.13)
- H2O + 1-Phosphatidyl-myo-inositol <=> Carboxylic acid + 1-Acylglycerophosphoinositol (rxn06364, EC 3.1.1.52)
- ATP + 1-Phosphatidyl-myo-inositol <=> ADP + H+ + Phosphatidylinositol 4-phosphate (rxn06365, EC 2.7.1.67)
- ATP + 1-Phosphatidyl-myo-inositol <=> ADP + H+ + 1-Phosphatidyl-1D-myo-inositol 3-phosphate (rxn06366, EC 2.7.1.137)
- 1-Phosphatidyl-myo-inositol <=> D-myo-Inositol 1,2-cyclic phosphate + 1,2-Diacyl-sn-glycerol (rxn06368, EC 4.6.1.13)
- ATP + 0.01 1-Phosphatidyl-myo-inositol <=> ADP + 0.01 phosphatidyl-1D-myo-4-inositol, yeast specific (rxn09537)
- ATP + 0.01 1-Phosphatidyl-myo-inositol <=> ADP + 0.01 phosphatidyl-1D-myo-3-inositol, yeast-specific (rxn09538)
- 0.01 1-Phosphatidyl-myo-inositol + 0.01 mannose-inositol phosphorylceramide, ceramide-3 (26C) <=> 0.01 1,2-Diacylglycerol, yeast-specific + 0.01 mannose-(inositol-P)2-ceramide, ceramide-3 (26C), yeast-specific (rxn09588)
- 0.01 1-Phosphatidyl-myo-inositol + 0.01 mannose-inositol phosphorylceramide, ceramide-3 (24C), yeast-specific <=> 0.01 1,2-Diacylglycerol, yeast-specific + 0.01 mannose-(inositol-P)2-ceramide, ceramide-3 (24C), yeast-specific (rxn09589)
- 0.01 1-Phosphatidyl-myo-inositol + 0.01 mannose-inositol phosphorylceramide, ceramide-2 (26C), yeast-specific <=> 0.01 1,2-Diacylglycerol, yeast-specific + 0.01 mannose-(inositol-P)2-ceramide, ceramide-2 (26C), yeast-specific (rxn09590)
- 0.01 1-Phosphatidyl-myo-inositol + 0.01 mannose-inositol phosphorylceramide, ceramide-2 (24C), yeast-specific <=> 0.01 1,2-Diacylglycerol, yeast-specific + 0.01 mannose-(inositol-P)2-ceramide, ceramide-2 (24C), yeast-specific (rxn09591)
- 0.01 1-Phosphatidyl-myo-inositol + 0.01 mannose-inositol phosphorylceramide, ceramide-1 (26C), yeast-specific <=> 0.01 1,2-Diacylglycerol, yeast-specific + 0.01 mannose-(inositol-P)2-ceramide, ceramide-1 (26C), yeast-specific (rxn09592)
- 0.01 1-Phosphatidyl-myo-inositol + 0.01 mannose-inositol phosphorylceramide, ceramide-1 (24C), yeast-specific <=> 0.01 1,2-Diacylglycerol, yeast-specific + 0.01 mannose-(inositol-P)2-ceramide, ceramide-1 (24C), yeast-specific (rxn09593)
- 0.01 1-Phosphatidyl-myo-inositol + Ceramide-3 Phytosphingosine:n-C26:0OH) <=> 0.01 1,2-Diacylglycerol, yeast-specific + 0.01 Inositol phosphorylceramide, ceramide-3 (26C), yeast-specific (rxn09594)
- 0.01 1-Phosphatidyl-myo-inositol + Ceramide-3 Phytosphingosine:n-C24:0OH) <=> 0.01 1,2-Diacylglycerol, yeast-specific + 0.01 Inositol phosphorylceramide, ceramide-3 (24C), yeast-specific (rxn09595)
- 0.01 1-Phosphatidyl-myo-inositol + Ceramide-2 Phytosphingosine:n-C26:0) <=> 0.01 1,2-Diacylglycerol, yeast-specific + 0.01 Inositol phosphorylceramide, ceramide-2 (26C), yeast-specific (rxn09596)
- 0.01 1-Phosphatidyl-myo-inositol + Ceramide-2 Phytosphingosine:n-C24:0) <=> 0.01 1,2-Diacylglycerol, yeast-specific + 0.01 Inositol phosphorylceramide, ceramide-2 (24C), yeast-specific (rxn09597)
- 0.01 1-Phosphatidyl-myo-inositol + Ceramide-1 Sphinganine:n-C26:0) <=> 0.01 1,2-Diacylglycerol, yeast-specific + 0.01 Inositol phosphorylceramide, ceramide-1 (26C), yeast-specific (rxn09598)
- 0.01 1-Phosphatidyl-myo-inositol + Ceramide-1 Sphinganine:n-C24:0) <=> 0.01 1,2-Diacylglycerol, yeast-specific + 0.01 Inositol phosphorylceramide, ceramide-1 (24C), yeast-specific (rxn09599)
- H2O + 1-Phosphatidyl-myo-inositol <=> H+ + Inositol 1-phosphate + 1,2-Diacyl-sn-glycerol dihexadecanoyl (rxn10633)
- Ceramide + 1-Phosphatidyl-myo-inositol <=> inositol-phosphoryl-D-ceramide (rxn12858)
- Ceramide II + 1-Phosphatidyl-myo-inositol <=> inositol-phosphoryl-P-ceramide (rxn12859)
- 0.005603 Ergosterol + 3.2e-05 Lanosterol + 0.000114 Fecosterol + 1.5e-05 Zymosterol + 0.000125 5,7,22,24(28)-Ergostatetraenol + 0.000373 ps_BS + 0.000697 Phosphatidylethanolamine + 0.002884 Lecithin + 0.000781 Triglyceride + 0.001531 1-Phosphatidyl-myo-inositol + 9.6e-05 Episterol + 5.6e-05 4,4-dimethylzymosterol + 0.000812 ergosterol-ester + 6.6e-05 inositol-mannose-P-inositol-P-D-ceramide + 0.000351 inositol-mannose-P-inositol-P-P-ceramide + 0.000206 acyl-acid <=> lipids (rxn12877)
- 1-Phosphatidyl-myo-inositol + mannose-inositol-P-D-ceramide <=> H2O + inositol-mannose-P-inositol-P-D-ceramide (rxn13013)
- 1-Phosphatidyl-myo-inositol + mannose-inositol-P-P-ceramide <=> H2O + inositol-mannose-P-inositol-P-P-ceramide (rxn13014)
- 0.005155 Ergosterol + 7.4e-05 Lanosterol + 6.8e-05 Fecosterol + 1.5e-05 Zymosterol + 0.000167 5,7,22,24(28)-Ergostatetraenol + 0.000302 ps_BS + 8.3e-05 Phosphatidylethanolamine + 0.00166 Lecithin + 0.003618 Triglyceride + 0.001656 1-Phosphatidyl-myo-inositol + 6.2e-05 Episterol + 4.6e-05 4,4-dimethylzymosterol + 0.004632 ergosterol-ester + 9e-06 inositol-mannose-P-inositol-P-D-ceramide + 7.5e-05 inositol-mannose-P-inositol-P-P-ceramide + 0.000723 acyl-acid <=> lipids (rxn13038)
- H2O + 0.005 1-Phosphatidyl-myo-inositol <=> 0.27 Palmitate + 0.5 sn-glycero-3-Phospho-1-inositol + 0.05 ocdca + 0.02 Decanoate + 0.06 ddca + 0.1 Myristic acid + 0.17 hexadecenoate + 0.24 octadecenoate + 0.09 octadecadienoate (n-C18:2) (rxn13381)